Curated chemical-gene interactions, Comparative Toxicogenomics Database
Organism: Mesocricetus auratus

Effects on cell and tissue processes:
- [lipopolysaccharide, E coli O55-B5 affects thyroid hormone generation] which results in decreased abundance of the compound, in Serum (PMID 35878799)
- Melatonin inhibits the reaction [[lipopolysaccharide, E coli O55-B5 affects thyroid hormone generation] which results in decreased abundance of the compound], in Serum (PMID 35878799)

Compound: Thyroxine (MeSH D013974)
